Type: synthetic organic

Targets:
- S1P3 receptor [S1PR3] (agonist, selective; human; PMID 22971058)
- S1P3 receptor [S1PR3] (allosteric modulator, positive; pA2 8.5; human; PMID 26494861)

Ligand: CYM-5541